Pathway: tricarboxylic acid cycle
Organism: Aedes aegypti (Yellowfever mosquito) (Culex aegypti)

Class: Carbohydrate metabolism

Sub-pathway: isocitrate from oxaloacetate
Step 1 of 2: Probable citrate synthase 1, mitochondrial, gene AAEL002956, UniProt Q17GM7, EC 2.3.3.16
  oxaloacetate + acetyl-CoA + H2O = citrate + CoA + H(+) [RHEA:16845]
  Location: Mitochondrion matrix
Step 1 of 2: Probable citrate synthase 2, mitochondrial, gene AAEL011789, UniProt Q16P20, EC 2.3.3.16
  oxaloacetate + acetyl-CoA + H2O = citrate + CoA + H(+) [RHEA:16845]
  Location: Mitochondrion matrix
